Organism: Homo sapiens

Steps (the source gives no order; links and order are inferred where one step's product is used by another):

(1)
Equation: RPA => RPA {active, form 2}
Takes place in: nucleus
Activators (+): the process single-stranded DNA binding
Where:
  RPA = complex of RPA2, RPA1, RPA3 (RPA1)
  RPA {active, form 2} = complex of RPA2, RPA1, RPA3 (RPA1)
PMID: 2050703, 2406247
Followed by: step 3

(2)
Equation: RAD17/RFC2-5 => RAD17/RFC2-5 {active}
Takes place in: nucleus
Catalysed by: MCM7
Where:
  RAD17/RFC2-5 = complex of RAD17, RFC3, RFC5, RFC2, RFC4
  RAD17/RFC2-5 {active} = complex of RAD17, RFC3, RFC5, RFC2, RFC4
PMID: 15538388
Followed by: step 3

(3) Complex assembly
Equation: RAD17/RFC2-5 {active} + RPA {active, form 2} => RPA/RAD17/RFC2-5 {active}
Takes place in: nucleus
Where:
  RPA/RAD17/RFC2-5 {active} = complex of RPA2, RPA1, RAD17, RFC3, RFC5, RPA3 (RPA1), RFC2, RFC4
PMID: 12791985, 11799063, 14605214
Followed by: step 4

(4) Complex assembly
Equation: RPA/RAD17/RFC2-5 {active} [nucleus] + RAD9/RAD1/HUS1 => RPA/RAD17/RFC2-5/9-1-1 {active} [nucleus]
Activators (+): the process DNA clamp loader activity
Where:
  RAD9/RAD1/HUS1 = complex of Rad9 (RAD9A) {O-phospho-L-serine at 387}, Rad1, Hus1
  RPA/RAD17/RFC2-5/9-1-1 {active} = complex of RPA2, Rad9 (RAD9A) {O-phospho-L-serine at 387}, Rad1, RPA1, RAD17, RFC3, RFC5, Hus1, RPA3 (RPA1), RFC2, RFC4
PMID: 19020305, 12578958, 18936170, 11799063, 14605214, 14624239
Followed by: step 7

(5)
Equation: ATR/ATRIP {form 2} => ATR/ATRIP {form 1}
Takes place in: nucleus
Catalysed by: CDK2/Cyclin A
Where:
  ATR/ATRIP {form 2} = complex of ATR, ATRIP
  ATR/ATRIP {form 1} = complex of ATRIP {O-phospho-L-serine at 224}, ATR
  CDK2/Cyclin A = complex of CDK2, cyclin A (CCNA2)
PMID: 17638878
Followed by: step 6

(6) Complex assembly
Equation: ATR/ATRIP {form 1} + RPA {active, form 1} => RPA/ATR/ATRIP {active}
Takes place in: nucleus
Where:
  RPA {active, form 1} = complex of RPA1, RPA2 {O-phospho-L-threonine at 21}, RPA3 (RPA1)
  RPA/ATR/ATRIP {active} = complex of ATRIP {O-phospho-L-serine at 224}, RPA1, ATR, RPA2 {O-phospho-L-threonine at 21}, RPA3 (RPA1)
PMID: 17339343, 16407120, 12791985, 16027118, 15743907, 11721054
Followed by: step 7

(7) Complex assembly
Equation: RPA/ATR/ATRIP {active} + RPA/RAD17/RFC2-5/9-1-1 {active} => RPA/ATR/ATRIP/RAD17/RFC2-5/9-1-1 {active}
Takes place in: nucleus
Where:
  RPA/ATR/ATRIP/RAD17/RFC2-5/9-1-1 {active} = complex of ATRIP {O-phospho-L-serine at 224}, Rad9 (RAD9A) {O-phospho-L-serine at 387}, Rad1, RPA1, ATR, RAD17, RFC3, RFC5, Hus1, RPA3 (RPA1), RPA2 {O-phospho-L-threonine at 21}, RFC2, RFC4
PMID: 19020305, 11418864, 11799063
Followed by: step 8

(8) Complex assembly
Equation: RPA/ATR/ATRIP/RAD17/RFC2-5/9-1-1 {active} + TopBP1 => RPA/ATR/ATRIP/RAD17/RFC2-5/9-1-1/TopBP1 {active}
Takes place in: nucleus
Where:
  RPA/ATR/ATRIP/RAD17/RFC2-5/9-1-1/TopBP1 {active} = complex of RAD17 {O-phospho-L-serine at 646, O-phospho-L-serine at 656}, ATRIP {O-phospho-L-serine at 224}, TopBP1, RFC3, RFC5, Rad9 (RAD9A) {O-phospho-L-serine at 387}, Hus1, Rad1, RPA3 (RPA1), RPA1, RFC2, RPA2 {O-phospho-L-threonine at 21, O-phospho-L-serine at 33}, ATR {active}, RFC4
PMID: 19020305, 17339343, 11799063, 17575048, 16530042, 19843584, 18519640, 11418864, 17686975, 20616048
Followed by: step 20, step 24, step 25, step 22, step 23, step 26, step 27, step 9

(9) Complex assembly
Equation: RPA/ATR/ATRIP/RAD17/RFC2-5/9-1-1/TopBP1 {active} [nucleus] + CEP164 => RPA/ATR/ATRIP/RAD17/RFC2-5/9-1-1/TopBP1/CEP164 {active} [nucleus]
Where:
  RPA/ATR/ATRIP/RAD17/RFC2-5/9-1-1/TopBP1/CEP164 {active} = complex of ATRIP {O-phospho-L-serine at 224}, Rad9 (RAD9A) {O-phospho-L-serine at 387}, Rad1, RPA1, ATR {active}, RAD17 {O-phospho-L-serine at 646, O-phospho-L-serine at 656}, TopBP1, RFC3, RFC5, Hus1, RPA3 (RPA1), RFC2, RPA2 {O-phospho-L-threonine at 21, O-phospho-L-serine at 33}, CEP164 {O-phospho-L-serine at 186}, RFC4
PMID: 18283122
Followed by: step 10

(10) Complex assembly
Equation: RPA/ATR/ATRIP/RAD17/RFC2-5/9-1-1/TopBP1/CEP164 {active} + TIMELESS/TIPIN => RPA/ATR/ATRIP/RAD17/RFC2-5/9-1-1/TopBP1/CEP164/TIMELESS/TIPIN {active}
Takes place in: nucleus
Where:
  TIMELESS/TIPIN = complex of TIPIN, TIMELESS
  RPA/ATR/ATRIP/RAD17/RFC2-5/9-1-1/TopBP1/CEP164/TIMELESS/TIPIN {active} = complex of ATRIP {O-phospho-L-serine at 224}, TIPIN, Rad9 (RAD9A) {O-phospho-L-serine at 387}, Rad1, RPA1, ATR {active}, RAD17 {O-phospho-L-serine at 646, O-phospho-L-serine at 656}, TopBP1, RFC3, RFC5, Hus1, TIMELESS, RPA3 (RPA1), RFC2, RPA2 {O-phospho-L-threonine at 21, O-phospho-L-serine at 33}, CEP164 {O-phospho-L-serine at 186}, RFC4
PMID: 20233725, 17296725
Followed by: step 11

(11) Complex assembly
Equation: CLASPIN (CLSPN) + RPA/ATR/ATRIP/RAD17/RFC2-5/9-1-1/TopBP1/CEP164/TIMELESS/TIPIN {active} => RPA/ATR/ATRIP/RAD17/RFC2-5/9-1-1/TopBP1/CEP164/TIMELESS/TIPIN/CLASPIN {active}
Takes place in: nucleus
Where:
  RPA/ATR/ATRIP/RAD17/RFC2-5/9-1-1/TopBP1/CEP164/TIMELESS/TIPIN/CLASPIN {active} = complex of TIPIN, ATRIP {O-phospho-L-serine at 224}, Rad9 (RAD9A) {O-phospho-L-serine at 387}, Rad1, RPA1, ATR {active}, RAD17 {O-phospho-L-serine at 646, O-phospho-L-serine at 656}, TopBP1, RFC3, RFC5, Hus1, TIMELESS, RPA3 (RPA1), RFC2, RPA2 {O-phospho-L-threonine at 21, O-phospho-L-serine at 33}, CEP164 {O-phospho-L-serine at 186}, CLASPIN (CLSPN) {phosphorylated residue}, RFC4
PMID: 16885023
Followed by: step 12

(12) Complex assembly
Equation: CHK1 (CHEK1) + RPA/ATR/ATRIP/RAD17/RFC2-5/9-1-1/TopBP1/CEP164/TIMELESS/TIPIN/CLASPIN {active} [nucleus] => RPA/ATR/ATRIP/RAD17/RFC2-5/9-1-1/TopBP1/CEP164/TIMELESS/TIPIN/CLASPIN/CHK1 {active} [nucleus]
Where:
  RPA/ATR/ATRIP/RAD17/RFC2-5/9-1-1/TopBP1/CEP164/TIMELESS/TIPIN/CLASPIN/CHK1 {active} = complex of TIPIN, ATRIP {O-phospho-L-serine at 224}, Rad9 (RAD9A) {O-phospho-L-serine at 387}, Rad1, RPA1, CHK1 (CHEK1) {O-phospho-L-serine at 317, O-phospho-L-serine at 345}, ATR {active}, RAD17 {O-phospho-L-serine at 646, O-phospho-L-serine at 656}, TopBP1, RFC3, RFC5, Hus1, TIMELESS, RPA3 (RPA1), RFC2, RPA2 {O-phospho-L-threonine at 21, O-phospho-L-serine at 33}, CEP164 {O-phospho-L-serine at 186}, CLASPIN (CLSPN) {phosphorylated residue}, RFC4
PMID: 20233725, 17296725, 11390642, 11799063, 17575048, 17686975, 20616048, 19828454, 12791985, 10859164, 16880517, 16885023
Followed by: step 13

(13) Complex assembly
Equation: RPA/ATR/ATRIP/RAD17/RFC2-5/9-1-1/TopBP1/CEP164/TIMELESS/TIPIN/CLASPIN/CHK1 {active} => RPA/ATR/ATRIP/RAD17/RFC2-5/9-1-1/TopBP1/CEP164/TIMELESS/TIPIN/CLASPIN {active} + CHK1 (CHEK1) {active, O-phospho-L-serine at 317, O-phospho-L-serine at 345}
Takes place in: nucleus
Catalysed by: YWHAZ
Negative regulators: the process chromatin binding
PMID: 12676962, 16360315
Followed by: step 19, step 17, step 14, step 12, step 15, step 18, negative regulation of transcription during mitosis

(14)
Equation: CHK1 (CHEK1) {active, O-phospho-L-serine at 317, O-phospho-L-serine at 345} [nucleus] => CHK1 (CHEK1)
Catalysed by: PP2A
Where:
  PP2A = complex of PPP2R2B, PPP2CA, PPP2R1A
PMID: 17015476
Followed by: step 12

(15)
Equation: CDC25C => CDC25C {O-phospho-L-serine at 216}
Catalysed by: CHK1 (CHEK1) {active, O-phospho-L-serine at 317, O-phospho-L-serine at 345} [nucleus]
PMID: 9278511, 12399544, 9889122, 9278512
Followed by: step 16

(16) Complex assembly
Equation: CDC25C {O-phospho-L-serine at 216} + YWHAB => CDC25C/YWHAB {inactive}
Where:
  CDC25C/YWHAB {inactive} = complex of CDC25C {O-phospho-L-serine at 216}, YWHAB
PMID: 9278511, 9278512
Followed by: response to G2/M transition DNA damage checkpoint signal

(17)
Equation: RAD51/BRCA2 {form 2} => RAD51/BRCA2 {form 1}
Catalysed by: CHK1 (CHEK1) {active, O-phospho-L-serine at 317, O-phospho-L-serine at 345} [nucleus]
Where:
  RAD51/BRCA2 {form 2} = complex of BRCA2, RAD51
  RAD51/BRCA2 {form 1} = complex of BRCA2, RAD51 {O-phospho-L-threonine at 309}
PMID: 15665856, 18317453
Followed by: regulation of double-strand break repair via homologous recombination

(18)
Equation: CDC25A => CDC25A {O-phospho-L-serine at 124, O-phospho-L-serine at 178, O-phospho-L-serine at 279, O-phospho-L-serine at 293}
Catalysed by: CHK1 (CHEK1) {active, O-phospho-L-serine at 317, O-phospho-L-serine at 345} [nucleus]
PMID: 12676583, 12399544
Followed by: response to G2/M transition DNA damage checkpoint signal

(19)
Inputs: CHK1 (CHEK1) {active, O-phospho-L-serine at 317, O-phospho-L-serine at 345}
Takes place in: nucleus

(20)
Equation: MDM2 => MDM2 {inactive, O-phospho-L-serine at 407}
Catalysed by: RPA/ATR/ATRIP/RAD17/RFC2-5/9-1-1/TopBP1 {active} [nucleus]
PMID: 14654783
Followed by: step 21

(21)
Inputs: MDM2 {inactive, O-phospho-L-serine at 407}
PMID: 14654783

(22) Complex assembly
Equation: SMARCAL1 + RPA/ATR/ATRIP/RAD17/RFC2-5/9-1-1/TopBP1 {active} [nucleus] => RPA/ATR/ATRIP/RAD17/RFC2-5/9-1-1/TopBP1/SMARCAL1 {active} [nucleus]
Where:
  RPA/ATR/ATRIP/RAD17/RFC2-5/9-1-1/TopBP1/SMARCAL1 {active} = complex of ATRIP {O-phospho-L-serine at 224}, Rad9 (RAD9A) {O-phospho-L-serine at 387}, Rad1, RPA1, ATR {active}, RAD17 {O-phospho-L-serine at 646, O-phospho-L-serine at 656}, TopBP1, RFC3, RFC5, Hus1, RPA3 (RPA1), RFC2, RPA2 {O-phospho-L-threonine at 21, O-phospho-L-serine at 33}, SMARCAL1 {phosphorylated residue}, RFC4
PMID: 19793861
Followed by: response to DNA replication checkpoint signal

(23) Complex assembly
Equation: RPA/ATR/ATRIP/RAD17/RFC2-5/9-1-1/TopBP1 {active} [nucleus] + CDC6 {active, O-phospho-L-serine at 54, O-phospho-L-serine at 74, O-phospho-L-serine at 106} => RPA/ATR/ATRIP/RAD17/RFC2-5/9-1-1/TopBP1/CDC6 {active} [nucleus]
Where:
  RPA/ATR/ATRIP/RAD17/RFC2-5/9-1-1/TopBP1/CDC6 {active} = complex of ATRIP {O-phospho-L-serine at 224}, Rad9 (RAD9A) {O-phospho-L-serine at 387}, Rad1, RPA1, ATR {active}, RAD17 {O-phospho-L-serine at 646, O-phospho-L-serine at 656}, TopBP1, RFC3, RFC5, Hus1, RPA3 (RPA1), RFC2, CDC6 {O-phospho-L-serine at 54, O-phospho-L-serine at 74, O-phospho-L-serine at 106}, RPA2 {O-phospho-L-threonine at 21, O-phospho-L-serine at 33}, RFC4
PMID: 20048340
Followed by: response to DNA replication checkpoint signal

(24)
Equation: MCM2 => MCM2 {O-phospho-L-serine at 108}
Catalysed by: RPA/ATR/ATRIP/RAD17/RFC2-5/9-1-1/TopBP1 {active} [nucleus]
PMID: 15210935, 15448142

(25) Complex assembly
Inputs: RPA/ATR/ATRIP/RAD17/RFC2-5/9-1-1/TopBP1 {active}
Takes place in: nucleus

(26)
Equation: FANCD2 => FANCD2 {O-phospho-L-threonine at 691, O-phospho-L-serine at 717}
Catalysed by: RPA/ATR/ATRIP/RAD17/RFC2-5/9-1-1/TopBP1 {active} [nucleus]
PMID: 16943440, 15314022, 14988723

(27)
Equation: Nbs1 (NBN) => Nbs1 (NBN) {active, O-phospho-L-serine at 343}
Catalysed by: RPA/ATR/ATRIP/RAD17/RFC2-5/9-1-1/TopBP1 {active} [nucleus]
PMID: 18283122, 15758953, 14988723

(28)
Equation: CLASPIN (CLSPN) => CLASPIN (CLSPN) {O-phospho-L-serine at 30}
Takes place in: nucleus
Catalysed by: PLK1 {active, O-phospho-L-threonine at 210}
Activators (+): the process mitosis
PMID: 16934469, 16885021, 16885022

Members (39): ATR, ATRIP, BRCA2, BTRC, CCNA2, CDC25A, CDC25C, CDC6, CDK2, CEP164, CHEK1, CLSPN, FANCD2, FBXW11, HUS1, MCM2, MCM7, MDM2, NBN, PLK1, PPP2CA, PPP2R1A, PPP2R2B, RAD1, RAD17, RAD51, RAD9A, RFC2, RFC3, RFC4, RFC5, RPA1, RPA2, SMARCAL1, TIMELESS, TIPIN, TOPBP1, YWHAB, YWHAZ

These steps make up the pathway: ATR signaling pathway
NCI-Nature Pathway Interaction Database atr_pathway

Outcomes:
- regulation of double-strand break repair via homologous recombination: activators (+): RAD51/BRCA2 {form 1}
- proteasomal ubiquitin-dependent protein catabolic process: activators (+): beta TrCP1-2
- response to G2/M transition DNA damage checkpoint signal: activators (+): CDC25C/YWHAB {inactive}
- response to G2/M transition DNA damage checkpoint signal: activators (+): CDC25A {O-phospho-L-serine at 124, O-phospho-L-serine at 178, O-phospho-L-serine at 279, O-phospho-L-serine at 293}
- negative regulation of transcription during mitosis: activators (+): CHK1 (CHEK1) {active, O-phospho-L-serine at 317, O-phospho-L-serine at 345}
- response to DNA replication checkpoint signal: activators (+): RPA/ATR/ATRIP/RAD17/RFC2-5/9-1-1/TopBP1/SMARCAL1 {active}
- response to DNA replication checkpoint signal: activators (+): RPA/ATR/ATRIP/RAD17/RFC2-5/9-1-1/TopBP1/CDC6 {active}